Organism: Homo sapiens
Location: Cytoplasm
General function: Involved in actin binding
Specific function: Actin-bundling protein. May function in mitogen- activated protein kinase pathway
Domains: VHP (PF02209)

## Associated metabolites
Cyclic AMP

## Gene Ontology
Function: protein binding; binding; actin binding; cytoskeletal protein binding
Process: cytoskeleton organization; organelle organization; cellular component organization at cellular level; cellular process

## References
PMID 14702039, PMID 15489334, PMID 19690332, PMID 18088087, PMID 18318008, PMID 19367720, PMID 11856323, PMID 8341682, PMID 7615546

Protein: Dematin (gene EPB49, UniProt Q08495, HMDBP08125, locus 8p21.1); also called Erythrocyte membrane protein band 4.9